# Pik3ap1, phosphoinositide-3-kinase adaptor protein 1 (Mus musculus)

Lipid-related gene in the LIPID MAPS Proteome Database (LMP006577). Gene ID 83490. UniProt Q9EQ32.

Synonyms: 1810044J04Rik; BCAP
Alternate names: phosphoinositide 3-kinase adapter protein 1; B cell phosphoinositide 3-kinase adaptor; B-cell adapter for phosphoinositide 3-kinase; B-cell phosphoinositide 3-kinase adapter protein 1
Map Location: 19 19 D1
Disruption Phenotype: Mice lacking Pik3ap1 display altered B-cell maturation and impaired immune function. Pik3ap1 depletion has an opposite effect in NK cells by promoting their maturation. Mice lacking Pik3ap1 and Cd19 have severe defects in generation of immature and mature B-cells. Moreover, mice lacking Pik3ap1 display increased IL-10, Il-12 and TNF proinflammatory cytokine secretion upon activation of the Toll-like receptors TLR4, TLR7 and TLR9. {ECO:0000269 PubMed:11877477, ECO:0000269 PubMed:18025150, ECO:0000269 PubMed:18337558, ECO:0000269 PubMed:22187458}.
Function: Signaling adapter that contributes to B-cell development by linking B-cell receptor (BCR) signaling to the phosphoinositide 3-kinase (PI3K)-Akt signaling pathway. Has a complementary role to the BCR coreceptor CD19, coupling BCR and PI3K activation by providing a docking site for the PI3K subunit PIK3R1. Alternatively, links Toll-like receptor (TLR) signaling to PI3K activation, a process preventing excessive inflammatory cytokine production. Also involved in the activation of PI3K in natural killer cells. May be involved in the survival of mature B-cells via activation of REL. {ECO:0000269 PubMed:11781242, ECO:0000269 PubMed:11877477, ECO:0000269 PubMed:12833156, ECO:0000269 PubMed:18025150, ECO:0000269 PubMed:18337558, ECO:0000269 PubMed:22187458, ECO:0000269 PubMed:22187460}.
Ptm: Constitutively phosphorylated. Phosphorylated on tyrosine residues in C-terminal region by ABL1 (By similarity). Phosphorylated on tyrosine residues within the YXXM motifs by BTK and SYK. Isoform 1 and isoform 2 are phosphorylated on tyrosine residues, most likely within the YXXM motifs, via CD19 activation. Toll-like receptor activation induces appearance of a phosphorylated form associated with membranes. {ECO:0000250, ECO:0000269 PubMed:11163197, ECO:0000269 PubMed:18025150, ECO:0000269 PubMed:20728433, ECO:0000269 PubMed:22187458, ECO:0000269 PubMed:22187460}.
Similarity: Contains 1 DBB domain. {ECO:0000255 PROSITE- ProRule:PRU00707}.
Subcellular Location: Cytoplasm {ECO:0000269 PubMed:22187458}. Cell membrane {ECO:0000305 PubMed:22187458}; Peripheral membrane protein {ECO:0000305 PubMed:22187458}.
Subunit: Homooligomer (Probable). Interacts (phosphorylated on tyrosine residues within YXXM motifs) with PIK3R1 (via SH2 domain); required for BCR- and TLR-mediated activation of phosphoinositide 3-kinase. Interacts (via polyproline C-terminal region) with ABI1 (via SH3 domain); the interaction promotes phosphorylation of PIK3AP1 by ABL1 (By similarity). May interact with MYD88 and TIRAP. {ECO:0000250, ECO:0000269 PubMed:11163197, ECO:0000269 PubMed:18025150, ECO:0000269 PubMed:22187460, ECO:0000305}.
Tissue Specificity: Predominantly expressed in spleen (at protein level). Expressed at lower levels in thymus, liver and lung. Expressed in B-cells, macrophages and natural killer (NK) cells. {ECO:0000269 PubMed:11163197, ECO:0000269 PubMed:18337558}.
KEGG pathways: B cell receptor signaling pathway; PI3K-Akt signaling pathway
Reactome pathways: Antigen activates B Cell Receptor (BCR) leading to generation of second messengers
GO function: identical protein binding (IPI); phosphatidylinositol 3-kinase regulatory subunit binding (IDA)
GO process: negative regulation of toll-like receptor signaling pathway (IMP); positive regulation of phosphatidylinositol 3-kinase signaling (IMP); positive regulation of toll-like receptor signaling pathway (IMP); regulation of inflammatory response (IMP); toll-like receptor 2 signaling pathway (IMP); toll-like receptor 4 signaling pathway (IMP); toll-like receptor 7 signaling pathway (IMP); toll-like receptor 9 signaling pathway (IMP)
GO component: cytoplasm (IDA); cytosol (IDA); membrane (IDA); plasma membrane (IDA)
Domains: DBB_domain